Organism: Homo sapiens

Regulation collected from pathway and interaction resources:
CAMK2B (Calcium/calmodulin-dependent protein kinase type II subunit beta) acts on [this gene product] [HPRD, HPRD-phos, PhosphoPoint, PhosphoSite, SIGNOR, Wang, iPTMnet, phosphoELM; PMID 15302935, 18669648, 19651622, 20068231, 11325525, 16126727]
CAMK2G (Calcium/calmodulin-dependent protein kinase type II subunit gamma) acts on [this gene product] [HPRD, HPRD-phos, PhosphoPoint, PhosphoSite, SIGNOR, Wang, iPTMnet, phosphoELM; PMID 15302935, 18669648, 19651622, 20068231, 11325525, 16126727]
PRKG1 (cGMP-dependent protein kinase 1) inhibits [this gene product] [HPRD, HPRD-phos, PhosphoPoint, PhosphoSite, SIGNOR, iPTMnet, phosphoELM; PMID 11278298, 19651622, 10893237, 15302935, 9660757]
PRKG2 (cGMP-dependent protein kinase 2) inhibits [this gene product] [HPRD, HPRD-phos, PhosphoPoint, PhosphoSite, SIGNOR, iPTMnet, phosphoELM; PMID 11278298, 19651622, 10893237, 15302935, 9660757]
PRKCA (Protein kinase C alpha type) inhibits [this gene product] [HPRD, PhosphoNetworks, PhosphoSite, SIGNOR, Wang, iPTMnet, phosphoELM; PMID 10893237, 11278298, 15302935, 9660757]
CAMK2A (Calcium/calmodulin-dependent protein kinase type II subunit alpha) acts on [this gene product] [HPRD, PhosphoPoint, PhosphoSite, Wang, iPTMnet, phosphoELM; PMID 11325525, 15302935, 16126727]
CAMK2D (Calcium/calmodulin-dependent protein kinase type II subunit delta) acts on [this gene product] [PhosphoPoint, PhosphoSite, Wang; PMID 11325525, 15302935, 16126727]
GNB5 (Guanine nucleotide-binding protein subunit beta-5) activates [this gene product] [TCRcuration, Wang; PMID 17169327, 17675482, 23109003]
GNG4 (Guanine nucleotide-binding protein G(I)/G(S)/G(O) subunit gamma-4) activates [this gene product] [TCRcuration, Wang; PMID 17169327, 17675482, 23109003]
PRKACA (cAMP-dependent protein kinase catalytic subunit alpha) inhibits [this gene product] [HPRD, PhosphoSite, SIGNOR, iPTMnet, phosphoELM; PMID 10893237, 28615442, 9660757]
GNB1 (Guanine nucleotide-binding protein G(I)/G(S)/G(T) subunit beta-1) activates [this gene product] [HINT, Wang; PMID 37172014, 37991948]
NHERF2 (Na(+)/H(+) exchange regulatory cofactor NHE-RF2) activates [this gene product] [HINT, HPRD, Lit-BM-17, PDZBase, Wang; PMID 10748023, 33961781]
GNAQ (Guanine nucleotide-binding protein G(q) subunit alpha) activates [this gene product] [HINT, KEGG-MEDICUS, Wang; PMID 37991948]
GNB1+GNG2 complex activates [this gene product] [SIGNOR; PMID 23994464]
MAP3K8 (Mitogen-activated protein kinase kinase kinase 8) activates [this gene product] [REACH, SIGNOR; PMID 21868363]
Signalling regulators without a cited paper, each activates [this gene product]: GNA11, GNA14, GNA15 [KEGG-MEDICUS, Wang]; GNAI1, GNAI2, GNAI3, GNAO1, GNB2, GNB3, GNB4, GNG10, GNG11, GNG12, GNG13, GNG2, GNG3, GNG5, GNG7, GNG8, GNGT1, GNGT2, LPAR2 [Wang]
Signalling regulators without a cited paper, each acts on [this gene product]: PRKX, PRKY [HPRD, PhosphoSite, phosphoELM]
Phosphorylation at Ser26 by PRKG2 [HPRD, KEA, SIGNOR, phosphoELM; PMID 11278298]; PRKG1 [HPRD, KEA, SIGNOR, phosphoELM; PMID 11278298]
Phosphorylation at Ser537 by CAMK2B [HPRD, KEA, PhosphoSite, SIGNOR, phosphoELM; PMID 15302935, 18669648, 19651622, 20068231, 11325525, 16126727]; CAMK2G [HPRD, KEA, PhosphoSite, SIGNOR, phosphoELM; PMID 15302935, 18669648, 19651622, 20068231, 11325525, 16126727]; CAMK2A [HPRD, KEA, PhosphoSite, phosphoELM; PMID 11325525, 15302935, 16126727]; CAMK2D [KEA; PMID 11325525, 15302935, 16126727]; MAP3K8 [REACH, SIGNOR; PMID 21868363]
Phosphorylation at Ser1105 by PRKG2 [HPRD, KEA, PhosphoSite, SIGNOR, phosphoELM; PMID 11278298, 19651622, 10893237, 15302935, 9660757]; PRKG1 [HPRD, KEA, PhosphoSite, SIGNOR, phosphoELM; PMID 11278298, 19651622, 10893237, 15302935, 9660757]; PRKCA [HPRD, KEA, PhosphoSite, SIGNOR, phosphoELM; PMID 10893237, 11278298, 15302935, 9660757]; PRKACA [HPRD, PhosphoSite, SIGNOR, phosphoELM; PMID 10893237]; PRKX [HPRD, PhosphoSite, phosphoELM]; PRKY [HPRD, PhosphoSite, phosphoELM]
Binding partners, no direction known: CALM3 [HPRD, Wang; PMID 12821674]; EZR [DOMINO, SPIKE; PMID 11285285]; NHERF1 [DOMINO, HINT, SPIKE; PMID 11285285, 33961781]; PARD3 [DOMINO, HPRD, SPIKE; PMID 15782111]; PARD6A [HPRD, SPIKE; PMID 15782111]

Intercellular roles and location: extracellular, intracellular, receptor
NetPath pathways: Corticotropin-releasing hormone (CRH)
SignaLink pathways: T-cell receptor

Target: PLCB3
Identifier: Q01970
Protein name: 1-phosphatidylinositol 4,5-bisphosphate phosphodiesterase beta-3